Pathway: 1-deoxy-D-xylulose 5-phosphate biosynthesis
Organism: Mycobacterium tuberculosis (strain ATCC 25177 / H37Ra)

Class: Metabolic intermediate biosynthesis

Sub-pathway: 1-deoxy-D-xylulose 5-phosphate from D-glyceraldehyde 3-phosphate and pyruvate
Step 1 of 1: 1-deoxy-D-xylulose-5-phosphate synthase, gene dxs (MRA_2710), UniProt A5U634, EC 2.2.1.7
  D-glyceraldehyde 3-phosphate + pyruvate + H(+) = 1-deoxy-D-xylulose 5-phosphate + CO2 [RHEA:12605]
  Cofactors: Mg(2+), thiamine diphosphate
  Evidence for the pathway: by sequence model
